neo-gambogic acid
Mus musculus, Comparative Toxicogenomics Database, MeSH C045863

Neo-gambogic acid results in increased expression of protein:
- Casp3 (PMID 37302459)

Neo-gambogic acid results in decreased expression of protein:
- Gpx4 (PMID 37302459)

Interactions in context:
- neo-gambogic acid inhibits the reaction [[Silicon Dioxide results in increased expression of HMGB1 protein] which results in increased expression of ACTA2 protein] (PMID 27616297)
- neo-gambogic acid inhibits the reaction [Silicon Dioxide results in decreased expression of BCL2L1 protein] (PMID 27616297)
- neo-gambogic acid inhibits the reaction [Silicon Dioxide results in increased cleavage of CASP3 protein] (PMID 27616297)
- neo-gambogic acid inhibits the reaction [[Silicon Dioxide results in increased expression of HMGB1 protein] which results in increased expression of COL1A2 protein] (PMID 27616297)
- neo-gambogic acid inhibits the reaction [[Silicon Dioxide results in increased expression of HMGB1 protein] which results in increased expression of COL3A1 protein] (PMID 27616297)
- neo-gambogic acid inhibits the reaction [Silicon Dioxide results in increased expression of HMGB1 protein] (PMID 27616297)
- neo-gambogic acid inhibits the reaction [[Silicon Dioxide results in increased expression of HMGB1 protein] which results in increased expression of ZC3H12A protein] (PMID 27616297)
- neo-gambogic acid inhibits the reaction [Silicon Dioxide results in increased expression of ZC3H12A protein] (PMID 27616297)

Effects on cell and tissue processes:
- neo-gambogic acid inhibits the reaction [Silicon Dioxide results in increased fibroblast activation], in Fibroblasts, Cell Line (PMID 27616297)
- neo-gambogic acid results in increased positive regulation of cell death, in Bone and Bones (PMID 37302459)
- neo-gambogic acid inhibits the reaction [[Silicon Dioxide results in increased expression of HMGB1 protein] which results in increased positive regulation of fibroblast migration], in Fibroblasts, Cell Line (PMID 27616297)
- neo-gambogic acid inhibits the reaction [Silicon Dioxide results in increased positive regulation of macrophage apoptotic process], in RAW 264.7 Cells (PMID 27616297)
